Organism: Homo sapiens
Category: Metabolite Pathway / Drug Action

Summary
Bopindolol is a non-cardioselective beta blocker and the ester prodrug of pinolol. It can be administered orally, where it passes through hepatic portal circulation, and enters the bloodstream and travels to act on cardiomyocytes. In bronchial and vascular smooth muscle, bopindolol can compete with epinephrine for beta-2 adrenergic receptors. By competing with catecholamines for adrenergic receptors, it inhibits sympathetic stimulation of the heart. The reduction of neurotransmitters binding to beta receptor proteins in the heart inhibits adenylate cyclase type 1. Because adenylate cyclase type 1 typically activates cAMP synthesis, which in turn activates PKA production, which then activates SRC and nitric oxide synthase, its inhibition causes the inhibition of cAMP, PKA, SRC and nitric oxide synthase signaling. Following this chain of reactions, we see that the inhibition of nitric oxide synthase reduces nitric oxide production outside the cell which results in vasoconstriction. On a different end of this reaction chain, the inhibition of SRC in essence causes the activation of Caspase 3 and Caspase 9. This Caspase cascade leads to cell apoptosis. The net result of all these reactions is a decreased sympathetic effect on cardiac cells, causing the heart rate to slow and arterial blood pressure to lower; thus, bopindolol administration and binding reduces resting heart rate, cardiac output, afterload, blood pressure and orthostatic hypotension. By prolonging diastolic time, it can prevent re-infarction. One potentially less than desirable effect of non-selective beta blockers like bopindolol is the bronchoconstrictive effect exerted by antagonizing beta-2 adrenergic receptors in the lungs. Clinically, it is used to increase atrioventricular block to treat supraventricular dysrhythmias. Bopindolol also reduce sympathetic activity and is used to treat hypertension, angina, migraine headaches, and hypertrophic subaortic stenosis. Some side effects of using bopindolol may include chest pain, tingling, numbness, and shortness of breath.

Proteins
Tropomyosin alpha-1 chain (TPM1, P09493); Tropomyosin beta chain (TPM2, P07951); Beta-1 adrenergic receptor (ADRB1, P08588); Ryanodine receptor 2 (RYR2, Q92736); cAMP-dependent protein kinase type I-alpha regulatory subunit (PRKAR1A, P10644); Sodium/calcium exchanger 1 (SLC8A1, P32418); Multidrug resistance-associated protein 4 (ABCC4, O15439); Cytochrome P450 2D6 (CYP2D6, P10635); Sarcoplasmic/endoplasmic reticulum calcium ATPase 2 (ATP2A2, P16615); cAMP-dependent protein kinase catalytic subunit alpha (PRKACA, P17612)

Compounds and other labels in the diagram
Activation; Adenosine diphosphate; Adenosine triphosphate; Bopindolol; Calcium; Epinephrine; Phosphate; Pindolol; Propranolol; Sodium; Troponin; Water

References
PMID 29126136, PMID 11314603, PMID 1706984, PMID 6143566, PMID 10441323, PMID 10441324, PMID 2844796, PMID 1374913, PMID 11241183, PMID 14702039, PMID 15046072

Pathway: Bopindolol Action Pathway (New) (SMP0126187, PW127772)